RHEA:80079: dTTP + H2O = thymidine + triphosphate + H(+)

Left side:
- dTTP [dTTP(4−)]: CHEBI:37568; formula C10H13N2O14P3, charge -4; SMILES Cc1cn([C@H]2C[C@H](O)[C@@H](COP(=O)([O-])OP(=O)([O-])OP(=O)([O-])[O-])O2)c(=O)[nH]c1=O
- H2O [water]: CHEBI:15377; formula H2O, charge 0; SMILES O
Right side:
- thymidine: CHEBI:17748; formula C10H14N2O5, charge 0; SMILES Cc1cn([C@H]2C[C@H](O)[C@@H](CO)O2)c(=O)[nH]c1=O
- triphosphate [triphosphate(5−)]: CHEBI:18036; formula O10P3, charge -5; SMILES O=P([O-])([O-])OP(=O)([O-])OP(=O)([O-])[O-]
- H(+) [hydron]: CHEBI:15378; formula H, charge 1; SMILES [H+]
Reaction SMILES (left to right): CC1=CN([C@H]2C[C@H](O)[C@@H](COP(=O)([O-])OP(=O)([O-])OP(=O)([O-])[O-])O2)C(=O)NC1=O.[H]O[H]>>CC1=CN([C@H]2C[C@H](O)[C@@H](CO)O2)C(=O)NC1=O.O=P([O-])([O-])OP(=O)([O-])OP(=O)([O-])[O-].[H+]
Status: approved, chemically balanced.
Gene Ontology function: GO:0106375 deoxynucleoside triphosphate hydrolase activity
Specific form of: a 2'-deoxyribonucleoside 5'-triphosphate + H2O = a 2'-deoxyribonucleoside + triphosphate + H(+) (RHEA:46148)

Enzymes curated in Swiss-Prot (6 proteins, 6 organisms):
- Homo sapiens (Human): SAMHD1, Deoxynucleoside triphosphate triphosphohydrolase SAMHD1 (Q9Y3Z3; physiological direction left-to-right; experimental; PMID:22056990, PMID:22069334, PMID:23601106, PMID:24217394, PMID:26294762, PMID:26431200, PMID:29379009, PMID:31291580)
- Mus musculus (Mouse): Samhd1, Deoxynucleoside triphosphate triphosphohydrolase SAMHD1 (Q60710; physiological direction left-to-right; experimental; PMID:29379009, PMID:31548683)
- Bos taurus (Bovine): SAMHD1, Deoxynucleoside triphosphate triphosphohydrolase SAMHD1 (Q0VCA5; physiological direction left-to-right; by similarity)
- Danio rerio (Zebrafish) (Brachydanio rerio): samhd1, Deoxynucleoside triphosphate triphosphohydrolase SAMHD1 (Q502K2; physiological direction left-to-right; by similarity)
- Gallus gallus (Chicken): SAMHD1, Deoxynucleoside triphosphate triphosphohydrolase SAMHD1 (Q5ZJL9; physiological direction left-to-right; by similarity)
- Xenopus laevis (African clawed frog): samhd1, Deoxynucleoside triphosphate triphosphohydrolase SAMHD1 (Q6INN8; physiological direction left-to-right; by similarity)

Literature: PMID:26294762, PMID:22069334
